Caption: The gene expression in the pathway of biotin metabolism26
Paper: Mycorrhizal symbiosis between Coprinellus disseminatus and Cremastra appendiculata, insights from gene expression. Lei Huang, et al. Sci Rep. 2026;16(NA). PMC12852867, F10
Pathway figure: Mycorrhizal symbiosis between Coprinellus disseminatus and Cremastra appendiculata, insights from gene expression
